Organism: Homo sapiens

Complexes listed under this subunit:
- [this subunit], GALNT2 [PDB; PDB:5ajn, PDB:5ajp, PDB:5ajo]
- [this subunit] x4 [PDB; PDB:8r1u, PDB:8qsp, PDB:8qtb, PDB:9gvq, PDB:8qtv, PDB:9gvj, PDB:8r1z]

Subunit: MUC5AC